Pathway figure: Autotrophic and mixotrophic metabolism of an anammox bacterium revealed by in vivo 13C and 2H metabolic network mapping
Paper: Autotrophic and mixotrophic metabolism of an anammox bacterium revealed by in vivo 13C and 2H metabolic network mapping. Christopher E. Lawson, et al. ISME J. 2021 Mar;15(3):673-687. PMC8027424, Fig. 1
Automatic matches of the figure's words to Homo sapiens gene names (unchecked): RPE, TKT, POR, CS, FH

Caption: Black arrows represent reactions of the Wood–Ljungdahl pathway, gluconeogenesis, the TCA cycle, and the pentose phosphate pathway. Grey arrows indicate amino acid biosynthetic pathways. Pink metabolites represent reducing equivalents. Red metabolites indicate ATP equivalents. “?” indicates gene or pathway not identified in genome. A list of all reactions can be found in Supplementary Table . Confirmation of gene expression via proteomic analysis can be found in Supplementary Dataset .
